# tetradecanoyl-[acyl-carrier protein]:dodecanoyl-KDO2-lipid IV(A) O-tetradecanoyltransferase
KEGG reaction R05075

[Equation]
Tetradecanoyl-[acp] + Lauroyl-KDO2-lipid IV(A) <=> KDO2-lipid A + Acyl-carrier protein

[Compounds]
Acyl-carrier protein (C00229, HSR)
Tetradecanoyl-[acp] (C05761, C14H27OSR)
KDO2-lipid A (C06026, C110H202N2O39P2)
Lauroyl-KDO2-lipid IV(A) (C06251, C96H176N2O38P2)

[Substrate-product pairs]
KDO2-lipid A / Lauroyl-KDO2-lipid IV(A) (RC00037)
Acyl-carrier protein / Tetradecanoyl-[acp] (RC00039)

[Pathways]
Lipopolysaccharide biosynthesis (map00540)
Metabolic pathways (map01100)

[Modules]
KDO2-lipid A biosynthesis, Raetz pathway, LpxL-LpxM type (M00060)

[Enzymes]
acyl-Kdo2-lipid IVA acyltransferase (EC 2.3.1.243)

[Orthologs]
lauroyl-Kdo2-lipid IVA myristoyltransferase (lpxM, msbB, K02560): E. coli lpxM

[Cross-references]
RHEA: 28441
